Text mining of the figure suggests these Homo sapiens genes: LCK, ZAP70, TAB1

Caption: p38 MAPK activation. (A) Canonical pathway: Several environmental stimuli activate p38 by phosphorylation of Thr180 and Tyr182 through MAP3Ks and MAP2Ks MKK3/6. Phosphatases PP2A/C, Wip1 and MKP/DUSP inhibit p38 activation. (B) Alternative pathways: Noncanonical p38 activation occurs in T-lymphocytes upon antigen presentation (TCR: antigen T cell receptor) and involves phosphorylation of Tyr323, which promotes an auto-phosphorylation loop. In addition, p38 can be activated by the presence of other stimuli such as intracellular infection, myocardial ischemia or dendritic cells (DCs) maturation signals. In these cases, TAB1 associates with p38, promoting its auto-phosphorylation. This figure was created using Servier Medical Art templates, which are licensed under a Creative Commons Attribution 3.0 Unported License; https://smart.servier.com.
Paper: The p38 Pathway: From Biology to Cancer Therapy. Adrián Martínez-Limón, et al. Int J Mol Sci. 2020 Mar;21(6):1913. PMC7139330, Figure 1
Pathway figure: p38 MAPK activation
